anthranilate synthase (EC 4.1.3.27): catalytic mechanism

Anthranilate synthase catalyses the initial reaction in tryptophan biosynthesis in microorganisms and plants. This enzyme is one of a family of glutamine amidotransferases, enzymes that utilise the amide of glutamine in the biosynthesis of amino acids, nucleotides, coenzymes, and an amino sugar. Glutamine amidotransferases thus exert major role in utilisation of assimilated nitrogen. Anthranilate synthase is the most thoroughly characterised glutamine amidotransferase. The enzyme from Serratia marcescens is a heterotetramer of anthranilate synthase (TrpE) and glutamine amidotransferase (TrpG) subunits both of which are required for function.
Reference protein: Anthranilate synthase component 1, trpE (Q06128) of Saccharolobus solfataricus (strain ATCC 35092 / DSM 1617 / JCM 11322 / P2) (Sulfolobus solfataricus); Anthranilate synthase component 2, trpG (Q06129) of Saccharolobus solfataricus (strain ATCC 35092 / DSM 1617 / JCM 11322 / P2) (Sulfolobus solfataricus)
Reaction: chorismate(2-) (CHEBI:29748) + L-glutamine zwitterion (CHEBI:58359) => L-glutamate(1-) (CHEBI:29985) + anthranilate (CHEBI:16567) + pyruvate (CHEBI:15361) + hydron (CHEBI:15378)

Catalytic residues:
- Leu85 (Leu85 in PDB 1qdl chain B, CATH 3.40.50.880), main-N: electrostatic stabiliser, hydrogen bond donor
- Gly56 (Gly56 in PDB 1qdl chain B, CATH 3.40.50.880), main-N: electrostatic stabiliser, hydrogen bond donor
- His306 (His306 in PDB 1qdl chain A, CATH 3.60.120.10): hydrogen bond acceptor, proton acceptor, proton donor, proton relay
- Thr333 (Thr333 in PDB 1qdl chain A, CATH 3.60.120.10): electrostatic stabiliser, hydrogen bond donor
- Tyr357 (Tyr357 in PDB 1qdl chain A, CATH 3.60.120.10): electrostatic stabiliser, hydrogen bond donor
- Arg377 (Arg377 in PDB 1qdl chain A, CATH 3.60.120.10): electrostatic stabiliser, hydrogen bond donor
- Cys84 (Cys84 in PDB 1qdl chain B, CATH 3.40.50.880): covalently attached, hydrogen bond acceptor, hydrogen bond donor, nucleofuge, nucleophile, proton acceptor, proton donor
- His175 (His175 in PDB 1qdl chain B, CATH 3.40.50.880): hydrogen bond acceptor, hydrogen bond donor, proton acceptor, proton donor
- Gly393 (Gly393 in PDB 1qdl chain A, CATH 3.60.120.10), main-N: electrostatic stabiliser, hydrogen bond donor
- Glu177 (Glu177 in PDB 1qdl chain B, CATH 3.40.50.880): hydrogen bond acceptor, increase acidity, increase basicity

Mechanism proposal 1 (rating 3 of 3): In the TrpG subunit anthranilate synthase produces anthranilate from chorismate via transfer of an amino group, (generated from glutamine) using a catalytic triad of with well-known mechanism consisting of Cys84, His175, and Glu177. In the second AIDC lyase part of the reaction a standard second-order elimination can be invoked to yield the double bond between C2 and C3 with a histidine (H306) as the base abstracting the C2 proton and pyruvate as the leaving group. Mg(II) and water provide an assisting acid group.
Step 1. His175 deprotonates Cys84, activating it for a nucleophilic attack upon L-glutamine, forming an enzyme-substrate covalent bond.
Step 2. The tetrahedral intermediate collapses, liberating ammonia, which deprotonates His175 and then passes to the other catalytic domain.
Step 3. His175 deprotonates a water molecule, which initiates a nucleophilic attack on the Cys-bound intermediate.
Step 4. The tetrahedral intermediate collapses, liberating Cys84, which deprotonates His175, and the glutamate product.
Step 5. Ammiona acts as a nucleophile, adding to chorismate and eliminating water.
Step 6. His306 deprotonates the C2 of the intermediate, eliminating the anthranilate product with concomitant deprotonation of the His306.
Chemical components: bimolecular nucleophilic addition, enzyme-substrate complex formation, intermediate terminated, overall product formed, native state of enzyme regenerated, bimolecular elimination, enzyme-substrate complex cleavage, unimolecular elimination by the conjugate base, intermediate collapse, deamination, overall reactant used, intermediate formation, proton transfer
References: The structures of anthranilate synthase of Serratia marcescens crystallized in the presence of (i) its substrates, chorismate and glutamine, and a product, glutamate, and (ii) its end-product inhibitor, L-tryptophan (PMID:11371633); The crystal structure of anthranilate synthase from Sulfolobus solfataricus: Functional implications (PMID:10449718); Structure of the cooperative allosteric anthranilate synthase from Salmonella typhimurium. (PMID:11224570)
